Relations of Homo sapiens METAP2 in HumanCyc, through Pathway Commons
These relations were computed from reaction records, so a cited paper may support only one of the underlying steps.

METAP2 catalyses a step that precedes the step catalysed by MARS1 [PMID 7644482, 8858118, 11714285, 16274222, 17114291, 17636946]; MARS2 [PMID 8858118]; MAT1A [PMID 7644482, 8770875, 8858118, 9175157, 9482646, 10514445 and 5 more]; MAT2A [PMID 7644482, 8858118, 9175157, 10514445, 10644686, 12163696 and 3 more]; MAT2B [PMID 7644482, 8858118, 9175157, 10514445, 10644686, 12163696 and 3 more].